(R)-3-(aryl)lactoyl-CoA dehydratase beta subunit
KEGG ortholog K23111
Symbol: fldC
EC: 4.2.1.175

Functional classification
  KEGG Orthology (KO) > Not Included in Pathway or Brite > Unclassified: metabolism > Enzymes with EC numbers
  Enzymes > 4. Lyases > 4.2  Carbon-oxygen lyases > 4.2.1  Hydro-lyases > 4.2.1.175  (R)-3-(aryl)lactoyl-CoA dehydratase

Cross-references
  COG: COG1775

References
  Dickert S et al. The involvement of coenzyme A esters in the dehydration of (R)-phenyllactate to (E)-cinnamate by Clostridium sporogenes. Eur J Biochem 267:3874-84 (2000) PMID:10849007
  Dodd D et al. A gut bacterial pathway metabolizes aromatic amino acids into nine circulating metabolites. Nature 551:648-652 (2017) PMID:29168502
